haus3 (ZFIN:ZDB-GENE-060929-592)
GO-CAM causal activity model. Organism: Danio rerio.

Annotated activities:
- haus3 acts causally upstream of or within definitive hemopoiesis [mutant phenotype: PMID 21228005]